Heterotrimeric GPCR signaling pathway (through_G alpha s_ACs_PKA_BRaf_and_ERKcascade)(canonical) ( GPCR signaling (G alpha s, PKA and ERK) ) (part 4 of 13)
Source: INOH, through Pathway Commons. Organism: Homo sapiens.
The pairs below are inferred automatically from reactions and complexes. Any citations are for those, not for the pair itself. Where INOH names a whole class, such as kinases, every member is listed, tested or not.

Network:
- Found in complexes with one another: CXCR2, WNT7A [PMID 14734786].
- Found in complexes with one another: CXCR2, WNT7B [PMID 14734786].
- Found in complexes with one another: CXCR2, WNT8A [PMID 14734786].
- Found in complexes with one another: CXCR2, WNT8B [PMID 14734786].
- Found in complexes with one another: CXCR2, WNT9A [PMID 14734786].
- Found in complexes with one another: CXCR2, WNT9B [PMID 14734786].
- Found in complexes with one another: DRD1, GNAS, GNB3, GNGT2 [PMID 14734786].
- Found in complexes with one another: DRD1, GNB5 [PMID 14734786].
- Found in complexes with one another: AGT, DRD1 [PMID 14734786].
- Found in complexes with one another: AREG, DRD1 [PMID 14734786].
- Found in complexes with one another: AVP, DRD1 [PMID 14734786].
- Found in complexes with one another: BDNF, DRD1 [PMID 14734786].
- Found in complexes with one another: BMP10, DRD1 [PMID 14734786].
- Found in complexes with one another: BMP15, DRD1 [PMID 14734786].
- Found in complexes with one another: BMP2, DRD1 [PMID 14734786].
- Found in complexes with one another: BMP3, DRD1 [PMID 14734786].
- Found in complexes with one another: BMP4, DRD1 [PMID 14734786].
- Found in complexes with one another: BMP5, DRD1 [PMID 14734786].
- Found in complexes with one another: BMP6, DRD1 [PMID 14734786].
- Found in complexes with one another: BMP7, DRD1 [PMID 14734786].
- Found in complexes with one another: BMP8B, DRD1 [PMID 14734786].
- Found in complexes with one another: BTC, DRD1 [PMID 14734786].
- Found in complexes with one another: CALCA, DRD1 [PMID 14734786].
- Found in complexes with one another: CALCB, DRD1 [PMID 14734786].
- Found in complexes with one another: CCK, DRD1 [PMID 14734786].
- Found in complexes with one another: CD40LG, DRD1 [PMID 14734786].
- Found in complexes with one another: CD80, DRD1 [PMID 14734786].
- Found in complexes with one another: CD86, DRD1 [PMID 14734786].
- Found in complexes with one another: CGA, DRD1 [PMID 14734786].
- Found in complexes with one another: CRH, DRD1 [PMID 14734786].
- Found in complexes with one another: CSF2, DRD1 [PMID 14734786].
- Found in complexes with one another: CSF3, DRD1 [PMID 14734786].
- Found in complexes with one another: CXCL8, DRD1 [PMID 14734786].
- Found in complexes with one another: DBI, DRD1 [PMID 14734786].
- Found in complexes with one another: DHH, DRD1 [PMID 14734786].
- Found in complexes with one another: DLL1, DRD1 [PMID 14734786].
- Found in complexes with one another: DLL3, DRD1 [PMID 14734786].
- Found in complexes with one another: DLL4, DRD1 [PMID 14734786].
- Found in complexes with one another: DRD1, EDN1 [PMID 14734786].
- Found in complexes with one another: DRD1, EDN2 [PMID 14734786].
- Found in complexes with one another: DRD1, EDN3 [PMID 14734786].
- Found in complexes with one another: DRD1, EGF [PMID 14734786].
- Found in complexes with one another: DRD1, EPO [PMID 14734786].
- Found in complexes with one another: DRD1, EREG [PMID 14734786].
- Found in complexes with one another: DRD1, FASLG [PMID 14734786].
- Found in complexes with one another: DRD1, FGF1 [PMID 14734786].
- Found in complexes with one another: DRD1, FGF10 [PMID 14734786].
- Found in complexes with one another: DRD1, FGF11 [PMID 14734786].
- Found in complexes with one another: DRD1, FGF13 [PMID 14734786].
- Found in complexes with one another: DRD1, FGF14 [PMID 14734786].
- Found in complexes with one another: DRD1, FGF16 [PMID 14734786].
- Found in complexes with one another: DRD1, FGF17 [PMID 14734786].
- Found in complexes with one another: DRD1, FGF18 [PMID 14734786].
- Found in complexes with one another: DRD1, FGF19 [PMID 14734786].
- Found in complexes with one another: DRD1, FGF2 [PMID 14734786].
- Found in complexes with one another: DRD1, FGF20 [PMID 14734786].
- Found in complexes with one another: DRD1, FGF21 [PMID 14734786].
- Found in complexes with one another: DRD1, FGF22 [PMID 14734786].
- Found in complexes with one another: DRD1, FGF23 [PMID 14734786].
- Found in complexes with one another: DRD1, FGF3 [PMID 14734786].
- Found in complexes with one another: DRD1, FGF4 [PMID 14734786].
- Found in complexes with one another: DRD1, FGF5 [PMID 14734786].
- Found in complexes with one another: DRD1, FGF6 [PMID 14734786].
- Found in complexes with one another: DRD1, FGF7 [PMID 14734786].
- Found in complexes with one another: DRD1, FGF8 [PMID 14734786].
- Found in complexes with one another: DRD1, FGF9 [PMID 14734786].
- Found in complexes with one another: DRD1, FSHB [PMID 14734786].
- Found in complexes with one another: DRD1, GAL [PMID 14734786].
- Found in complexes with one another: DRD1, GAST [PMID 14734786].
- Found in complexes with one another: DRD1, GCG [PMID 14734786].
- Found in complexes with one another: DRD1, GDF10 [PMID 14734786].
- Found in complexes with one another: DRD1, GDF11 [PMID 14734786].
- Found in complexes with one another: DRD1, GDF2 [PMID 14734786].
- Found in complexes with one another: DRD1, GDF3 [PMID 14734786].
- Found in complexes with one another: DRD1, GDF5 [PMID 14734786].
- Found in complexes with one another: DRD1, GDF6 [PMID 14734786].
- Found in complexes with one another: DRD1, GDF7 [PMID 14734786].
- Found in complexes with one another: DRD1, GDF9 [PMID 14734786].
- Found in complexes with one another: DRD1, GDNF [PMID 14734786].
- Found in complexes with one another: DRD1, GH1 [PMID 14734786].
- Found in complexes with one another: DRD1, GHRH [PMID 14734786].
- Found in complexes with one another: DRD1, GIP [PMID 14734786].
- Found in complexes with one another: DRD1, GNRH1 [PMID 14734786].
- Found in complexes with one another: DRD1, GRP [PMID 14734786].
- Found in complexes with one another: DRD1, HBEGF [PMID 14734786].
- Found in complexes with one another: DRD1, HGF [PMID 14734786].
- Found in complexes with one another: DRD1, IFNA1 [PMID 14734786].
- Found in complexes with one another: DRD1, IFNA10 [PMID 14734786].
- Found in complexes with one another: DRD1, IFNA13 [PMID 14734786].
- Found in complexes with one another: DRD1, IFNA14 [PMID 14734786].
- Found in complexes with one another: DRD1, IFNA16 [PMID 14734786].
- Found in complexes with one another: DRD1, IFNA17 [PMID 14734786].
- Found in complexes with one another: DRD1, IFNA2 [PMID 14734786].
- Found in complexes with one another: DRD1, IFNA21 [PMID 14734786].
- Found in complexes with one another: DRD1, IFNA4 [PMID 14734786].
- Found in complexes with one another: DRD1, IFNA5 [PMID 14734786].
- Found in complexes with one another: DRD1, IFNA6 [PMID 14734786].
- Found in complexes with one another: DRD1, IFNA7 [PMID 14734786].
- Found in complexes with one another: DRD1, IFNA8 [PMID 14734786].
- Found in complexes with one another: DRD1, IFNB1 [PMID 14734786].
- Found in complexes with one another: DRD1, IFNG [PMID 14734786].
- Found in complexes with one another: DRD1, IFNW1 [PMID 14734786].
- Found in complexes with one another: DRD1, IGF1 [PMID 14734786].
- Found in complexes with one another: DRD1, IGF2 [PMID 14734786].
- Found in complexes with one another: DRD1, IHH [PMID 14734786].
- Found in complexes with one another: DRD1, IL10 [PMID 14734786].
- Found in complexes with one another: DRD1, IL11 [PMID 14734786].
- Found in complexes with one another: DRD1, IL12A [PMID 14734786].
- Found in complexes with one another: DRD1, IL12B [PMID 14734786].
- Found in complexes with one another: DRD1, IL13 [PMID 14734786].
- Found in complexes with one another: DRD1, IL15 [PMID 14734786].
- Found in complexes with one another: DRD1, IL16 [PMID 14734786].
- Found in complexes with one another: DRD1, IL17A [PMID 14734786].
- Found in complexes with one another: DRD1, IL18 [PMID 14734786].
- Found in complexes with one another: DRD1, IL1A [PMID 14734786].
- Found in complexes with one another: DRD1, IL1B [PMID 14734786].
- Found in complexes with one another: DRD1, IL3 [PMID 14734786].
- Found in complexes with one another: DRD1, IL4 [PMID 14734786].
- Found in complexes with one another: DRD1, IL5 [PMID 14734786].
- Found in complexes with one another: DRD1, IL6 [PMID 14734786].
- Found in complexes with one another: DRD1, IL7 [PMID 14734786].
- Found in complexes with one another: DRD1, IL9 [PMID 14734786].
- Found in complexes with one another: DRD1, INHA [PMID 14734786].
- Found in complexes with one another: DRD1, INHBA [PMID 14734786].
- Found in complexes with one another: DRD1, INHBB [PMID 14734786].
- Found in complexes with one another: DRD1, INHBC [PMID 14734786].
- Found in complexes with one another: DRD1, INHBE [PMID 14734786].
- Found in complexes with one another: DRD1, INS [PMID 14734786].
- Found in complexes with one another: DRD1, JAG1 [PMID 14734786].
- Found in complexes with one another: DRD1, JAG2 [PMID 14734786].
- Found in complexes with one another: DRD1, KITLG [PMID 14734786].
- Found in complexes with one another: DRD1, KNG1 [PMID 14734786].
- Found in complexes with one another: DRD1, LEP [PMID 14734786].
- Found in complexes with one another: DRD1, LHB [PMID 14734786].
- Found in complexes with one another: DRD1, LIF [PMID 14734786].
- Found in complexes with one another: DRD1, LTA [PMID 14734786].
- Found in complexes with one another: DRD1, MLN [PMID 14734786].
- Found in complexes with one another: DRD1, MSTN [PMID 14734786].
- Found in complexes with one another: DRD1, NDP [PMID 14734786].
- Found in complexes with one another: DRD1, NGF [PMID 14734786].
- Found in complexes with one another: DRD1, NODAL [PMID 14734786].
- Found in complexes with one another: DRD1, NPPA [PMID 14734786].
- Found in complexes with one another: DRD1, NPY [PMID 14734786].
- Found in complexes with one another: DRD1, NRG1 [PMID 14734786].
- Found in complexes with one another: DRD1, NRG2 [PMID 14734786].
- Found in complexes with one another: DRD1, NRG3 [PMID 14734786].
- Found in complexes with one another: DRD1, NRG4 [PMID 14734786].
- Found in complexes with one another: DRD1, NTF3 [PMID 14734786].
- Found in complexes with one another: DRD1, NTF4 [PMID 14734786].
- Found in complexes with one another: DRD1, OXT [PMID 14734786].
- Found in complexes with one another: DRD1, PDGFA [PMID 14734786].
- Found in complexes with one another: DRD1, PDGFB [PMID 14734786].
- Found in complexes with one another: DRD1, POMC [PMID 14734786].
- Found in complexes with one another: DRD1, PPY [PMID 14734786].
- Found in complexes with one another: DRD1, PRL [PMID 14734786].
- Found in complexes with one another: DRD1, PRLH [PMID 14734786].
- Found in complexes with one another: DRD1, PYY [PMID 14734786].
- Found in complexes with one another: DRD1, SCT [PMID 14734786].
- Found in complexes with one another: DRD1, SHH [PMID 14734786].
- Found in complexes with one another: DRD1, SST [PMID 14734786].
- Found in complexes with one another: DRD1, TAC1 [PMID 14734786].
- Found in complexes with one another: DRD1, TAC3 [PMID 14734786].
- Found in complexes with one another: DRD1, TGFA [PMID 14734786].
- Found in complexes with one another: DRD1, TGFB1 [PMID 14734786].
- Found in complexes with one another: DRD1, TGFB2 [PMID 14734786].
- Found in complexes with one another: DRD1, TGFB3 [PMID 14734786].
- Found in complexes with one another: DRD1, THPO [PMID 14734786].
- Found in complexes with one another: DRD1, TNF [PMID 14734786].
- Found in complexes with one another: DRD1, TNFSF10 [PMID 14734786].
- Found in complexes with one another: DRD1, TRH [PMID 14734786].
- Found in complexes with one another: DRD1, TSHB [PMID 14734786].
- Found in complexes with one another: DRD1, TXLNA [PMID 14734786].
- Found in complexes with one another: DRD1, VEGFA [PMID 14734786].
- Found in complexes with one another: DRD1, VEGFB [PMID 14734786].
- Found in complexes with one another: DRD1, VEGFC [PMID 14734786].
- Found in complexes with one another: DRD1, VEGFD [PMID 14734786].
- Found in complexes with one another: DRD1, VIP [PMID 14734786].
- Found in complexes with one another: DRD1, WNT1 [PMID 14734786].
- Found in complexes with one another: DRD1, WNT10A [PMID 14734786].
- Found in complexes with one another: DRD1, WNT10B [PMID 14734786].
- Found in complexes with one another: DRD1, WNT11 [PMID 14734786].
- Found in complexes with one another: DRD1, WNT16 [PMID 14734786].
- Found in complexes with one another: DRD1, WNT2 [PMID 14734786].
- Found in complexes with one another: DRD1, WNT2B [PMID 14734786].
- Found in complexes with one another: DRD1, WNT3 [PMID 14734786].
- Found in complexes with one another: DRD1, WNT3A [PMID 14734786].
- Found in complexes with one another: DRD1, WNT4 [PMID 14734786].
- Found in complexes with one another: DRD1, WNT5A [PMID 14734786].
- Found in complexes with one another: DRD1, WNT5B [PMID 14734786].
- Found in complexes with one another: DRD1, WNT6 [PMID 14734786].
- Found in complexes with one another: DRD1, WNT7A [PMID 14734786].
- Found in complexes with one another: DRD1, WNT7B [PMID 14734786].
- Found in complexes with one another: DRD1, WNT8A [PMID 14734786].
- Found in complexes with one another: DRD1, WNT8B [PMID 14734786].
- Found in complexes with one another: DRD1, WNT9A [PMID 14734786].
- Found in complexes with one another: DRD1, WNT9B [PMID 14734786].
- Found in complexes with one another: DRD2, GNAS, GNB3, GNGT2 [PMID 14734786].
- Found in complexes with one another: DRD2, GNB5 [PMID 14734786].
- Found in complexes with one another: AGT, DRD2 [PMID 14734786].
- Found in complexes with one another: AREG, DRD2 [PMID 14734786].
- Found in complexes with one another: AVP, DRD2 [PMID 14734786].
- Found in complexes with one another: BDNF, DRD2 [PMID 14734786].
- Found in complexes with one another: BMP10, DRD2 [PMID 14734786].
- Found in complexes with one another: BMP15, DRD2 [PMID 14734786].
- Found in complexes with one another: BMP2, DRD2 [PMID 14734786].
- Found in complexes with one another: BMP3, DRD2 [PMID 14734786].
- Found in complexes with one another: BMP4, DRD2 [PMID 14734786].
- Found in complexes with one another: BMP5, DRD2 [PMID 14734786].
- Found in complexes with one another: BMP6, DRD2 [PMID 14734786].
- Found in complexes with one another: BMP7, DRD2 [PMID 14734786].
- Found in complexes with one another: BMP8B, DRD2 [PMID 14734786].
- Found in complexes with one another: BTC, DRD2 [PMID 14734786].
- Found in complexes with one another: CALCA, DRD2 [PMID 14734786].
- Found in complexes with one another: CALCB, DRD2 [PMID 14734786].
- Found in complexes with one another: CCK, DRD2 [PMID 14734786].
- Found in complexes with one another: CD40LG, DRD2 [PMID 14734786].
- Found in complexes with one another: CD80, DRD2 [PMID 14734786].
- Found in complexes with one another: CD86, DRD2 [PMID 14734786].
- Found in complexes with one another: CGA, DRD2 [PMID 14734786].
- Found in complexes with one another: CRH, DRD2 [PMID 14734786].
- Found in complexes with one another: CSF2, DRD2 [PMID 14734786].
- Found in complexes with one another: CSF3, DRD2 [PMID 14734786].
- Found in complexes with one another: CXCL8, DRD2 [PMID 14734786].
- Found in complexes with one another: DBI, DRD2 [PMID 14734786].
- Found in complexes with one another: DHH, DRD2 [PMID 14734786].
- Found in complexes with one another: DLL1, DRD2 [PMID 14734786].
- Found in complexes with one another: DLL3, DRD2 [PMID 14734786].
- Found in complexes with one another: DLL4, DRD2 [PMID 14734786].
- Found in complexes with one another: DRD2, EDN1 [PMID 14734786].
- Found in complexes with one another: DRD2, EDN2 [PMID 14734786].
- Found in complexes with one another: DRD2, EDN3 [PMID 14734786].
- Found in complexes with one another: DRD2, EGF [PMID 14734786].
- Found in complexes with one another: DRD2, EPO [PMID 14734786].
- Found in complexes with one another: DRD2, EREG [PMID 14734786].
- Found in complexes with one another: DRD2, FASLG [PMID 14734786].
- Found in complexes with one another: DRD2, FGF1 [PMID 14734786].
- Found in complexes with one another: DRD2, FGF10 [PMID 14734786].
- Found in complexes with one another: DRD2, FGF11 [PMID 14734786].
- Found in complexes with one another: DRD2, FGF13 [PMID 14734786].
- Found in complexes with one another: DRD2, FGF14 [PMID 14734786].
- Found in complexes with one another: DRD2, FGF16 [PMID 14734786].
- Found in complexes with one another: DRD2, FGF17 [PMID 14734786].
- Found in complexes with one another: DRD2, FGF18 [PMID 14734786].
- Found in complexes with one another: DRD2, FGF19 [PMID 14734786].
- Found in complexes with one another: DRD2, FGF2 [PMID 14734786].
- Found in complexes with one another: DRD2, FGF20 [PMID 14734786].
- Found in complexes with one another: DRD2, FGF21 [PMID 14734786].
- Found in complexes with one another: DRD2, FGF22 [PMID 14734786].
- Found in complexes with one another: DRD2, FGF23 [PMID 14734786].
- Found in complexes with one another: DRD2, FGF3 [PMID 14734786].
- Found in complexes with one another: DRD2, FGF4 [PMID 14734786].
- Found in complexes with one another: DRD2, FGF5 [PMID 14734786].
- Found in complexes with one another: DRD2, FGF6 [PMID 14734786].
- Found in complexes with one another: DRD2, FGF7 [PMID 14734786].
- Found in complexes with one another: DRD2, FGF8 [PMID 14734786].
- Found in complexes with one another: DRD2, FGF9 [PMID 14734786].
- Found in complexes with one another: DRD2, FSHB [PMID 14734786].
- Found in complexes with one another: DRD2, GAL [PMID 14734786].
- Found in complexes with one another: DRD2, GAST [PMID 14734786].
- Found in complexes with one another: DRD2, GCG [PMID 14734786].
- Found in complexes with one another: DRD2, GDF10 [PMID 14734786].
- Found in complexes with one another: DRD2, GDF11 [PMID 14734786].
- Found in complexes with one another: DRD2, GDF2 [PMID 14734786].
- Found in complexes with one another: DRD2, GDF3 [PMID 14734786].
- Found in complexes with one another: DRD2, GDF5 [PMID 14734786].
- Found in complexes with one another: DRD2, GDF6 [PMID 14734786].
- Found in complexes with one another: DRD2, GDF7 [PMID 14734786].
- Found in complexes with one another: DRD2, GDF9 [PMID 14734786].
- Found in complexes with one another: DRD2, GDNF [PMID 14734786].
- Found in complexes with one another: DRD2, GH1 [PMID 14734786].
- Found in complexes with one another: DRD2, GHRH [PMID 14734786].
- Found in complexes with one another: DRD2, GIP [PMID 14734786].
- Found in complexes with one another: DRD2, GNRH1 [PMID 14734786].
- Found in complexes with one another: DRD2, GRP [PMID 14734786].
- Found in complexes with one another: DRD2, HBEGF [PMID 14734786].
- Found in complexes with one another: DRD2, HGF [PMID 14734786].
- Found in complexes with one another: DRD2, IFNA1 [PMID 14734786].
- Found in complexes with one another: DRD2, IFNA10 [PMID 14734786].
- Found in complexes with one another: DRD2, IFNA13 [PMID 14734786].
- Found in complexes with one another: DRD2, IFNA14 [PMID 14734786].
- Found in complexes with one another: DRD2, IFNA16 [PMID 14734786].
- Found in complexes with one another: DRD2, IFNA17 [PMID 14734786].
- Found in complexes with one another: DRD2, IFNA2 [PMID 14734786].
- Found in complexes with one another: DRD2, IFNA21 [PMID 14734786].
- Found in complexes with one another: DRD2, IFNA4 [PMID 14734786].
- Found in complexes with one another: DRD2, IFNA5 [PMID 14734786].
- Found in complexes with one another: DRD2, IFNA6 [PMID 14734786].
- Found in complexes with one another: DRD2, IFNA7 [PMID 14734786].
- Found in complexes with one another: DRD2, IFNA8 [PMID 14734786].
- Found in complexes with one another: DRD2, IFNB1 [PMID 14734786].
- Found in complexes with one another: DRD2, IFNG [PMID 14734786].
- Found in complexes with one another: DRD2, IFNW1 [PMID 14734786].
- Found in complexes with one another: DRD2, IGF1 [PMID 14734786].
- Found in complexes with one another: DRD2, IGF2 [PMID 14734786].
- Found in complexes with one another: DRD2, IHH [PMID 14734786].
- Found in complexes with one another: DRD2, IL10 [PMID 14734786].
- Found in complexes with one another: DRD2, IL11 [PMID 14734786].
- Found in complexes with one another: DRD2, IL12A [PMID 14734786].
- Found in complexes with one another: DRD2, IL12B [PMID 14734786].
- Found in complexes with one another: DRD2, IL13 [PMID 14734786].
- Found in complexes with one another: DRD2, IL15 [PMID 14734786].
- Found in complexes with one another: DRD2, IL16 [PMID 14734786].
- Found in complexes with one another: DRD2, IL17A [PMID 14734786].
- Found in complexes with one another: DRD2, IL18 [PMID 14734786].
- Found in complexes with one another: DRD2, IL1A [PMID 14734786].
- Found in complexes with one another: DRD2, IL1B [PMID 14734786].
- Found in complexes with one another: DRD2, IL3 [PMID 14734786].
- Found in complexes with one another: DRD2, IL4 [PMID 14734786].
- Found in complexes with one another: DRD2, IL5 [PMID 14734786].
- Found in complexes with one another: DRD2, IL6 [PMID 14734786].
- Found in complexes with one another: DRD2, IL7 [PMID 14734786].
- Found in complexes with one another: DRD2, IL9 [PMID 14734786].
- Found in complexes with one another: DRD2, INHA [PMID 14734786].
- Found in complexes with one another: DRD2, INHBA [PMID 14734786].
- Found in complexes with one another: DRD2, INHBB [PMID 14734786].
- Found in complexes with one another: DRD2, INHBC [PMID 14734786].
- Found in complexes with one another: DRD2, INHBE [PMID 14734786].
- Found in complexes with one another: DRD2, INS [PMID 14734786].
- Found in complexes with one another: DRD2, JAG1 [PMID 14734786].
- Found in complexes with one another: DRD2, JAG2 [PMID 14734786].
- Found in complexes with one another: DRD2, KITLG [PMID 14734786].
- Found in complexes with one another: DRD2, KNG1 [PMID 14734786].
- Found in complexes with one another: DRD2, LEP [PMID 14734786].
- Found in complexes with one another: DRD2, LHB [PMID 14734786].
- Found in complexes with one another: DRD2, LIF [PMID 14734786].
- Found in complexes with one another: DRD2, LTA [PMID 14734786].
- Found in complexes with one another: DRD2, MLN [PMID 14734786].
- Found in complexes with one another: DRD2, MSTN [PMID 14734786].
- Found in complexes with one another: DRD2, NDP [PMID 14734786].
- Found in complexes with one another: DRD2, NGF [PMID 14734786].
- Found in complexes with one another: DRD2, NODAL [PMID 14734786].
- Found in complexes with one another: DRD2, NPPA [PMID 14734786].
- Found in complexes with one another: DRD2, NPY [PMID 14734786].
- Found in complexes with one another: DRD2, NRG1 [PMID 14734786].
- Found in complexes with one another: DRD2, NRG2 [PMID 14734786].
- Found in complexes with one another: DRD2, NRG3 [PMID 14734786].
- Found in complexes with one another: DRD2, NRG4 [PMID 14734786].
- Found in complexes with one another: DRD2, NTF3 [PMID 14734786].
- Found in complexes with one another: DRD2, NTF4 [PMID 14734786].
- Found in complexes with one another: DRD2, OXT [PMID 14734786].
- Found in complexes with one another: DRD2, PDGFA [PMID 14734786].
- Found in complexes with one another: DRD2, PDGFB [PMID 14734786].
- Found in complexes with one another: DRD2, POMC [PMID 14734786].
- Found in complexes with one another: DRD2, PPY [PMID 14734786].
- Found in complexes with one another: DRD2, PRL [PMID 14734786].
- Found in complexes with one another: DRD2, PRLH [PMID 14734786].
- Found in complexes with one another: DRD2, PYY [PMID 14734786].
- Found in complexes with one another: DRD2, SCT [PMID 14734786].
- Found in complexes with one another: DRD2, SHH [PMID 14734786].
- Found in complexes with one another: DRD2, SST [PMID 14734786].
- Found in complexes with one another: DRD2, TAC1 [PMID 14734786].
- Found in complexes with one another: DRD2, TAC3 [PMID 14734786].
- Found in complexes with one another: DRD2, TGFA [PMID 14734786].
- Found in complexes with one another: DRD2, TGFB1 [PMID 14734786].
- Found in complexes with one another: DRD2, TGFB2 [PMID 14734786].
- Found in complexes with one another: DRD2, TGFB3 [PMID 14734786].
- Found in complexes with one another: DRD2, THPO [PMID 14734786].
- Found in complexes with one another: DRD2, TNF [PMID 14734786].
- Found in complexes with one another: DRD2, TNFSF10 [PMID 14734786].
- Found in complexes with one another: DRD2, TRH [PMID 14734786].
- Found in complexes with one another: DRD2, TSHB [PMID 14734786].
- Found in complexes with one another: DRD2, TXLNA [PMID 14734786].
- Found in complexes with one another: DRD2, VEGFA [PMID 14734786].
- Found in complexes with one another: DRD2, VEGFB [PMID 14734786].
- Found in complexes with one another: DRD2, VEGFC [PMID 14734786].
- Found in complexes with one another: DRD2, VEGFD [PMID 14734786].
- Found in complexes with one another: DRD2, VIP [PMID 14734786].
- Found in complexes with one another: DRD2, WNT1 [PMID 14734786].
- Found in complexes with one another: DRD2, WNT10A [PMID 14734786].
- Found in complexes with one another: DRD2, WNT10B [PMID 14734786].
- Found in complexes with one another: DRD2, WNT11 [PMID 14734786].
- Found in complexes with one another: DRD2, WNT16 [PMID 14734786].
- Found in complexes with one another: DRD2, WNT2 [PMID 14734786].
- Found in complexes with one another: DRD2, WNT2B [PMID 14734786].
- Found in complexes with one another: DRD2, WNT3 [PMID 14734786].
- Found in complexes with one another: DRD2, WNT3A [PMID 14734786].
- Found in complexes with one another: DRD2, WNT4 [PMID 14734786].
- Found in complexes with one another: DRD2, WNT5A [PMID 14734786].
- Found in complexes with one another: DRD2, WNT5B [PMID 14734786].
- Found in complexes with one another: DRD2, WNT6 [PMID 14734786].
- Found in complexes with one another: DRD2, WNT7A [PMID 14734786].
- Found in complexes with one another: DRD2, WNT7B [PMID 14734786].
- Found in complexes with one another: DRD2, WNT8A [PMID 14734786].
- Found in complexes with one another: DRD2, WNT8B [PMID 14734786].
- Found in complexes with one another: DRD2, WNT9A [PMID 14734786].
- Found in complexes with one another: DRD2, WNT9B [PMID 14734786].
- Found in complexes with one another: DRD3, GNAS, GNB3, GNGT2 [PMID 14734786].
- Found in complexes with one another: DRD3, GNB5 [PMID 14734786].
- Found in complexes with one another: AGT, DRD3 [PMID 14734786].
- Found in complexes with one another: AREG, DRD3 [PMID 14734786].
- Found in complexes with one another: AVP, DRD3 [PMID 14734786].
- Found in complexes with one another: BDNF, DRD3 [PMID 14734786].
- Found in complexes with one another: BMP10, DRD3 [PMID 14734786].
- Found in complexes with one another: BMP15, DRD3 [PMID 14734786].
- Found in complexes with one another: BMP2, DRD3 [PMID 14734786].
- Found in complexes with one another: BMP3, DRD3 [PMID 14734786].
- Found in complexes with one another: BMP4, DRD3 [PMID 14734786].
- Found in complexes with one another: BMP5, DRD3 [PMID 14734786].
- Found in complexes with one another: BMP6, DRD3 [PMID 14734786].
- Found in complexes with one another: BMP7, DRD3 [PMID 14734786].
- Found in complexes with one another: BMP8B, DRD3 [PMID 14734786].
- Found in complexes with one another: BTC, DRD3 [PMID 14734786].
- Found in complexes with one another: CALCA, DRD3 [PMID 14734786].
- Found in complexes with one another: CALCB, DRD3 [PMID 14734786].
- Found in complexes with one another: CCK, DRD3 [PMID 14734786].
- Found in complexes with one another: CD40LG, DRD3 [PMID 14734786].
- Found in complexes with one another: CD80, DRD3 [PMID 14734786].
- Found in complexes with one another: CD86, DRD3 [PMID 14734786].
- Found in complexes with one another: CGA, DRD3 [PMID 14734786].
- Found in complexes with one another: CRH, DRD3 [PMID 14734786].
- Found in complexes with one another: CSF2, DRD3 [PMID 14734786].
- Found in complexes with one another: CSF3, DRD3 [PMID 14734786].
- Found in complexes with one another: CXCL8, DRD3 [PMID 14734786].
- Found in complexes with one another: DBI, DRD3 [PMID 14734786].
- Found in complexes with one another: DHH, DRD3 [PMID 14734786].
- Found in complexes with one another: DLL1, DRD3 [PMID 14734786].
- Found in complexes with one another: DLL3, DRD3 [PMID 14734786].
- Found in complexes with one another: DLL4, DRD3 [PMID 14734786].
- Found in complexes with one another: DRD3, EDN1 [PMID 14734786].
- Found in complexes with one another: DRD3, EDN2 [PMID 14734786].
- Found in complexes with one another: DRD3, EDN3 [PMID 14734786].
- Found in complexes with one another: DRD3, EGF [PMID 14734786].
- Found in complexes with one another: DRD3, EPO [PMID 14734786].
- Found in complexes with one another: DRD3, EREG [PMID 14734786].
- Found in complexes with one another: DRD3, FASLG [PMID 14734786].
- Found in complexes with one another: DRD3, FGF1 [PMID 14734786].
- Found in complexes with one another: DRD3, FGF10 [PMID 14734786].
- Found in complexes with one another: DRD3, FGF11 [PMID 14734786].
- Found in complexes with one another: DRD3, FGF13 [PMID 14734786].
- Found in complexes with one another: DRD3, FGF14 [PMID 14734786].
- Found in complexes with one another: DRD3, FGF16 [PMID 14734786].
- Found in complexes with one another: DRD3, FGF17 [PMID 14734786].
- Found in complexes with one another: DRD3, FGF18 [PMID 14734786].
- Found in complexes with one another: DRD3, FGF19 [PMID 14734786].
- Found in complexes with one another: DRD3, FGF2 [PMID 14734786].
- Found in complexes with one another: DRD3, FGF20 [PMID 14734786].
- Found in complexes with one another: DRD3, FGF21 [PMID 14734786].
- Found in complexes with one another: DRD3, FGF22 [PMID 14734786].
- Found in complexes with one another: DRD3, FGF23 [PMID 14734786].
- Found in complexes with one another: DRD3, FGF3 [PMID 14734786].
- Found in complexes with one another: DRD3, FGF4 [PMID 14734786].
- Found in complexes with one another: DRD3, FGF5 [PMID 14734786].
- Found in complexes with one another: DRD3, FGF6 [PMID 14734786].
- Found in complexes with one another: DRD3, FGF7 [PMID 14734786].
- Found in complexes with one another: DRD3, FGF8 [PMID 14734786].
- Found in complexes with one another: DRD3, FGF9 [PMID 14734786].
- Found in complexes with one another: DRD3, FSHB [PMID 14734786].
- Found in complexes with one another: DRD3, GAL [PMID 14734786].
- Found in complexes with one another: DRD3, GAST [PMID 14734786].
- Found in complexes with one another: DRD3, GCG [PMID 14734786].
- Found in complexes with one another: DRD3, GDF10 [PMID 14734786].
- Found in complexes with one another: DRD3, GDF11 [PMID 14734786].
- Found in complexes with one another: DRD3, GDF2 [PMID 14734786].
- Found in complexes with one another: DRD3, GDF3 [PMID 14734786].
- Found in complexes with one another: DRD3, GDF5 [PMID 14734786].
- Found in complexes with one another: DRD3, GDF6 [PMID 14734786].
- Found in complexes with one another: DRD3, GDF7 [PMID 14734786].